MNXR142716: CYOO HP

Reaction: 400 PMF (MNXM01) [side 1] + superoxide (MNXM1107906) [side 2] + 800 Ferricytochrome c-553 (MNXM731969) [side 2] + 398 H2O (WATER) [side 2] = 400 PMF (MNXM01) [side 2] + 800 Ferrocytochrome c-553 (MNXM731971) [side 2] + 200 O2 (MNXM735438) [side 2]
Not balanced or not checked. Transport between compartments.

The same reaction in each source database:
- BiGG CYOO_HP (CYOO HP): 1.99 H2O H2O [cytosol] + 0.005 Superoxide anion [cytosol] + 2 H+ [extracellular] + 4 Ferricytochrome c-553 [cytosol] = 5.98 H+ [cytosol] + O2 O2 [cytosol] + 4 Ferrocytochrome c-553 [cytosol]
